Cardiac energy metabolism in heart failure with reduced ejection fraction (HFrEF)
The crosstalk between immune activation and metabolism in heart failure. A scientific statement of the Heart Failure Association of the ESC
. Gabriele Fragasso, et al. Eur J Heart Fail. 2025 Jun 16;27(9). PMC12502469, F1

Cardiac energy metabolism in heart failure with reduced ejection fraction (HFrEF). Mitochondrial fatty acid oxidation, glucose oxidation, ketone oxidation, lactate oxidation and amino acid oxidation are the main sources of adenosine triphosphate (ATP) production in the heart. Cytoplasmic glycolysis is also a source of ATP production. In HFrEF, overall mitochondrial oxidative metabolism and ATP production is decreased, with glucose oxidation being markedly impaired. Fatty acid oxidation can also decrease as the severity of heart failure increases, or increase in settings such as obesity. In contrast, both glycolysis and ketone oxidation increase in HFrEF. Red arrows indicate direction of change in HFrEF. Blue text indicates the relative contribution of the various metabolic pathways to ATP production. ADP, adenosine diphosphate; NADH, nicotinamide adenine dinucleotide; TCA, tricarboxylic acid
